DNA topoisomerase VI subunit A
KEGG ortholog K03166
Symbol: top6A
EC: 5.6.2.2

Functional classification:
* KEGG Orthology (KO) > Brite Hierarchies > Protein families: genetic information processing > DNA replication proteins
* Enzymes > 5. Isomerases > 5.6  Isomerases altering macromolecular conformation > 5.6.2  Enzymes altering nucleic acid conformation > 5.6.2.2  DNA topoisomerase (ATP-hydrolysing)
* DNA replication proteins > Prokaryotic type > DNA Topoisomerases

Cross-references:
* COG: COG1697
* GO: 0003918

References:
* Nichols MD et al. Structure and function of an archaeal topoisomerase VI subunit with homology to the meiotic recombination factor Spo11. EMBO J 18:6177-88 (1999) doi:10.1093/emboj/18.21.6177
